RUNX1-CBF-beta-DNA complex

Organism: Homo sapiens

Subunits
Core-binding factor subunit beta (CBFB, UniProt Q13951). CBF binds to the core site, 5'-PYGPYGGT-3', of a number of enhancers and promoters, including murine leukemia virus, polyomavirus enhancer, T-cell receptor enhancers, LCK, IL3 and GM-CSF promoters. CBFB enhances DNA binding by RUNX1.
Runt-related transcription factor 1 (RUNX1, UniProt Q01196). CBF binds to the core site, 5'-PYGPYGGT-3', of a number of enhancers and promoters, including murine leukemia virus, polyomavirus enhancer, T-cell receptor enhancers, LCK, IL-3 and GM-CSF promoters. The alpha subunit binds DNA and appears to have a role in the development of normal hematopoiesis. Isoform AML-1L interferes with the transactivation activity of RUNX1. Acts synergistically with ELF4 to transactivate the IL-3 promoter and with ELF2 to transactivate the mouse BLK promoter. Inhibits KAT6B-dependent transcriptional activation. Controls the anergy and suppressive function of regulatory T-cells (Treg) by associating with FOXP3. Activates the expression of IL2 and IFNG and down-regulates the expression of TNFRSF18, IL2RA and CTLA4, in conventional T-cells (PubMed:17377532).